Reaction: reduced [NADPH--hemoprotein reductase] + germacra-1(10),4,11(13)-trien-12-oate + O2 = oxidized [NADPH--hemoprotein reductase] + 8beta-hydroxygermacra-1(10),4,11(13)-trien-12-oate + H2O
Not balanced or not checked.
Compounds:
- reduced [NADPH--hemoprotein reductase] (MNXM1090405; rheaG:11964)
- germacra-1(10),4,11(13)-trien-12-oate (MNXM1830; chebi:61301), C15H21O2, charge -1, SMILES C=C(C(=O)[O-])[C@H]1C/C=C(\C)CC/C=C(\C)CC1
- O2 (MNXM735438; chebi:15379), O2, charge 0, SMILES O=O
- oxidized [NADPH--hemoprotein reductase] (MNXM1090406; rheaG:11965)
- 8beta-hydroxygermacra-1(10),4,11(13)-trien-12-oate (MNXM147885; chebi:142464), C15H21O3, charge -1, SMILES C=C(C(=O)[O-])[C@H]1C/C=C(\C)CC/C=C(\C)C[C@H]1O
- H2O (WATER; mnx:WATER), H2O, charge 0, SMILES [H]O[H]

The same reaction in each source database:
- Rhea: germacra-1(10),4,11(13)-trien-12-oate + reduced [NADPH--hemoprotein reductase] + O2 = 8beta-hydroxygermacra-1(10),4,11(13)-trien-12-oate + oxidized [NADPH--hemoprotein reductase] + H2O + H(+)

Names: germacreene A acid 8beta-hydroxylase
EC numbers: 1.14.14.168 (germacreene A acid 8beta-hydroxylase)
Source identifiers: Rhea 57964
MetaNetX MNXR171013
